3beta-hydroxy-4beta-formyl-4alpha-methylsteroid,NADH:oxygen oxidoreductase
KEGG reaction R12359

## Equation
3beta-Hydroxy-4beta-formyl-4alpha-methylsteroid + NADH + H+ + Oxygen <=> 3beta-Hydroxy-4alpha-methylsteroid-4beta-carboxylate + NAD+ + H2O

## Compounds
H2O (C00001, H2O)
NAD+ (C00003, C21H28N7O14P2)
NADH (C00004, C21H29N7O14P2)
Oxygen (C00007, O2)
H+ (C00080, H)
3beta-Hydroxy-4beta-formyl-4alpha-methylsteroid (C22105, C21H34O2)
3beta-Hydroxy-4alpha-methylsteroid-4beta-carboxylate (C22106)

## Substrate-product pairs
3beta-Hydroxy-4beta-formyl-4alpha-methylsteroid / 3beta-Hydroxy-4alpha-methylsteroid-4beta-carboxylate (RC01563)

## Enzymes
4beta-methylsterol monooxygenase (EC 1.14.13.246)

## Comment
the last step of three-step reaction (see R12360, R12357+R12358+R12359)

## Cross-references
RHEA: 60067
